Potential of BH3 mimetic anticancer drugs
The Bcl-2 apoptotic switch in cancer development and therapy. JM Adams, et al. Oncogene. ;26(9):1324-1337. PMC2930981, Figure 5

Potential of BH3 mimetic anticancer drugs. Because the upstream signals that induce apoptosis (particularly the p53 pathway) often are compromised in cancer cells, a drug that behaves like a BH3-only protein by binding to one or more of the Bcl-2 homologs to free Bax or Bak should be a more effective way of killing cancer cells.

Candidate Homo sapiens genes, from OCR of the figure and alias matching: BAK1, BCL2, TP53, BAX
